Text mining of the figure suggests these Homo sapiens genes: ILK, FHL1, NBR1, SRF

Caption: The figure summarises some of the postulated mechanosensory pathways active in cardiomyocytes, namely: (1) AT1 receptor-mediated pathway, (2) integrin-mediated pathway, (3) Z-disc-mediated pathway, (4) GPCR/N2B/FHL1/Erk 2 pathway, (5) MARP-mediated pathway, (6) titin kinase-mediated pathway. Interestingly, pathways 3–6 are sarcomere related. Abbreviations: AT1 angiotensin II receptor, ILK integrin-linked kinase, FAK focal adhesion kinase, GPCR G protein-coupled receptor, SRF serum response factor, MARP muscle ankyrin repeat protein
Paper: Genetics of Mechanosensation in the Heart. Byambajav Buyandelger, et al. J Cardiovasc Transl Res. 2011 Jun;4(3):238-244. PMC3098994, Fig. 1
Pathway figure: Genetics of Mechanosensation in the Heart.
